Olfr1444 (MGI:MGI:3031278)
GO-CAM causal activity model. Organism: Mus musculus.

Annotated activities:
- Or5b21 acts causally upstream of or within G protein-coupled receptor signaling pathway [sequence alignment: PMID 14611657]
- Or5b21 acts causally upstream of or within sensory perception of smell [sequence alignment: PMID 14611657]
- Or5b21 has olfactory receptor activity [sequence alignment: PMID 14611657]
Other statements:
- Or5b21 (located in membrane) [sequence alignment: PMID 14611657]